# RNF170
Organism: Homo sapiens

Complexes listed under this subunit:
erlin1/2-RNF170 complex: ERLIN1, ERLIN2, RNF170 [CORUM; PMID 21610068]